MNXR129132: 15-oxoprostaglandin 13-reductase

Reaction: H(+) + 15-oxoprostaglandin F1alpha + NADPH = 13,14-dihydro-15-oxo-prostaglandin F1alpha + NADP(+)
Mass and charge balanced.
Compounds:
- H(+) (MNXM1; mnx:PROTON), H, charge 1, SMILES [H+]
- 15-oxoprostaglandin F1alpha (MNXM33449; chebi:79072), C20H33O5, charge -1, SMILES CCCCCC(=O)/C=C/[C@@H]1[C@@H](CCCCCCC(=O)[O-])[C@@H](O)C[C@H]1O
- NADPH (MNXM738702; chebi:57783), C21H26N7O17P3, charge -4, SMILES NC(=O)C1=CN([C@@H]2O[C@H](COP(=O)([O-])OP(=O)([O-])OC[C@H]3O[C@@H](N4C=NC5=C4N=CN=C5N)[C@H](OP(=O)([O-])[O-])[C@@H]3O)[C@@H](O)[C@H]2O)C=CC1
- 13,14-dihydro-15-oxo-prostaglandin F1alpha (MNXM33332; chebi:133411), C20H35O5, charge -1, SMILES CCCCCC(=O)CC[C@@H]1[C@@H](CCCCCCC(=O)[O-])[C@@H](O)C[C@H]1O
- NADP(+) (MNXM5; chebi:58349), C21H25N7O17P3, charge -3, SMILES NC(=O)C1=CC=C[N+]([C@@H]2O[C@H](COP(=O)([O-])OP(=O)([O-])OC[C@H]3O[C@@H](N4C=NC5=C4N=CN=C5N)[C@H](OP(=O)([O-])[O-])[C@@H]3O)[C@@H](O)[C@H]2O)=C1
EC numbers: 1.3.1.48 (15-oxoprostaglandin 13-reductase)

The same reaction in each source database:
- MetaCyc RXN-23452: 15-dehydro-13,14-dihydro-prostaglandin F1alpha + NADP+ <= 15-dehydro-prostaglandin F1alpha + NADPH + H+
- Rhea 50592: 13,14-dihydro-15-oxo-prostaglandin F1alpha + NADP(+) = 15-oxoprostaglandin F1alpha + NADPH + H(+)
- SABIO-RK 10984: H+ + NADPH + 15-Keto-prostaglandin F1alpha = NADP+ + 13,14-Dihydro-15-keto-prostaglandin F1alpha
